# C1x-C1y:*-O1a:C1z+C1z-C1z+C1z
KEGG reaction class RC01480 (atom-type changes at the reaction centre, the different atoms and the matched atoms)

Substrate-product pairs:
Deacetylvindoline / Desacetoxyvindoline

Reactions:
Desacetoxyvindoline + 2-Oxoglutarate + Oxygen <=> Deacetylvindoline + Succinate + CO2 (R05857)

Pathways:
Indole alkaloid biosynthesis (rn00901)
Metabolic pathways (rn01100)
Biosynthesis of secondary metabolites (rn01110)

Orthologs:
deacetoxyvindoline 4-hydroxylase [EC:1.14.11.20] (K12697)
